Curated chemical-gene interactions, Comparative Toxicogenomics Database (part 2 of 2)
Organism: Homo sapiens

- the compound results in decreased autophagy, in Hep G2 Cells (PMID 38518089)
- the compound results in increased autophagy, in Human Umbilical Vein Endothelial Cells (PMID 33124469)
- tris(2-butoxyethyl) phosphate inhibits the reaction [the compound results in decreased autophagy], in Hep G2 Cells (PMID 38518089)
- the compound inhibits the reaction [fisetin promotes the reaction [Paclitaxel results in increased cell death]], in Lung, Cell Line, Tumor (PMID 26884726)
- the compound inhibits the reaction [Paclitaxel promotes the reaction [fisetin results in increased cell death]], in Lung, Cell Line, Tumor (PMID 26884726)
- the compound promotes the reaction [cucurbitacin E results in increased cell death], in Lung, Cell Line, Tumor (PMID 27106530)
- the compound promotes the reaction [fisetin results in increased cell death], in Lung, Cell Line, Tumor (PMID 26884726)
- the compound promotes the reaction [Paclitaxel results in increased cell death], in Lung, Cell Line, Tumor (PMID 26884726)
- the compound results in increased cell death, in Urinary Bladder, Cell Line, Tumor (PMID 26853465)
- capivasertib inhibits the reaction [the compound results in increased cell death], in Urinary Bladder, Cell Line, Tumor (PMID 26853465)
- palbociclib inhibits the reaction [the compound results in increased cell death], in Urinary Bladder, Cell Line, Tumor (PMID 26853465)
- Sirolimus affects the reaction [the compound results in increased cell death], in Urinary Bladder, Cell Line, Tumor (PMID 26853465)
- Sirolimus inhibits the reaction [the compound results in increased cell death], in Urinary Bladder, Cell Line, Tumor (PMID 26853465)
- vistusertib inhibits the reaction [the compound results in increased cell death], in Urinary Bladder, Cell Line, Tumor (PMID 26853465)
- the compound affects the reaction [Saponins results in decreased cell population proliferation], in MCF-7 Cells (PMID 28088315)
- the compound affects the reaction [Saponins results in decreased cell population proliferation], in Breast, Cell Line, Tumor (PMID 28088315)
- the compound inhibits the reaction [Prazosin results in decreased cell population proliferation], in K562 Cells (PMID 26449523)
- the compound inhibits the reaction [Prazosin results in decreased cell population proliferation], in Thyroid Gland, Cell Line, Tumor (PMID 26449523)
- the compound promotes the reaction [Atorvastatin results in decreased cell population proliferation] (PMID 20876807)
- the compound results in decreased cell population proliferation, in Lung, Cell Line, Tumor (PMID 25981168)
- the compound results in decreased cell population proliferation, in MCF-7 Cells (PMID 28088315)
- the compound results in decreased cell population proliferation, in Breast, Cell Line, Tumor (PMID 28088315)
- [HIF1A mutant form co-treated with the compound] results in decreased cell population proliferation, in Lung, Cell Line, Tumor (PMID 25981168)
- HIF1A protein inhibits the reaction [the compound results in decreased cell population proliferation], in Lung, Cell Line, Tumor (PMID 25981168)
- Acetylcysteine inhibits the reaction [the compound promotes the reaction [25-hydroxycholesterol results in decreased cellular metabolic process]], in Trophoblasts, Cell Line, Transformed (PMID 39197811)
- the compound affects the reaction [Cannabidiol affects cellular metabolic process], in Human Umbilical Vein Endothelial Cells (PMID 32708634)
- the compound affects the reaction [pachastrissamine analog results in decreased cellular metabolic process], in Stomach, Cell Line, Tumor (PMID 35123989)
- the compound inhibits the reaction [Cadmium Chloride results in decreased cellular metabolic process], in Kidney Tubules, Proximal, Epithelial Cells, Cell Line (PMID 33127495)
- the compound inhibits the reaction [Cannabidiol results in increased cellular metabolic process], in Adipose Tissue, Mesenchymal Stem Cells, Cells, Cultured (PMID 33076330)
- the compound inhibits the reaction [Methamphetamine results in decreased cellular metabolic process], in Neurons, Cell Line, Tumor (PMID 32382956)
- the compound inhibits the reaction [methanandamide results in increased cellular metabolic process], in Adipose Tissue, Mesenchymal Stem Cells, Cells, Cultured (PMID 33076330)
- the compound promotes the reaction [25-hydroxycholesterol results in decreased cellular metabolic process], in Trophoblasts, Cell Line, Transformed (PMID 39197811)
- the compound promotes the reaction [N-Methyl-3,4-methylenedioxyamphetamine results in decreased cellular metabolic process], in Neurons, Cell Line, Tumor (PMID 32186374)
- the compound promotes the reaction [sodium arsenite results in decreased cellular metabolic process], in Human Umbilical Vein Endothelial Cells, Cell Line (PMID 38678786)
- the compound results in decreased cellular metabolic process, in Human Umbilical Vein Endothelial Cells (PMID 32708634)
- the compound results in decreased cellular metabolic process, in Trophoblasts, Cell Line, Transformed (PMID 39197811)
- CASP3 protein affects the reaction [the compound promotes the reaction [sodium arsenite results in decreased cellular metabolic process]], in Human Umbilical Vein Endothelial Cells, Cell Line (PMID 38678786)
- CASP8 protein affects the reaction [the compound promotes the reaction [sodium arsenite results in decreased cellular metabolic process]], in Human Umbilical Vein Endothelial Cells, Cell Line (PMID 38678786)
- tin protoporphyrin IX inhibits the reaction [the compound inhibits the reaction [Cannabidiol results in increased cellular metabolic process]], in Adipose Tissue, Mesenchymal Stem Cells, Cells, Cultured (PMID 33076330)
- the compound inhibits the reaction [Cisplatin results in decreased cellular response to cisplatin], in Neural Stem Cells, Cell Line, Tumor (PMID 30871063)
- the compound inhibits the reaction [[Chloroquine results in increased vesicle organization] which results in increased cytoplasmic vesicle], in Brain, Cell Line, Tumor (PMID 23151917)
- the compound inhibits the reaction [[Hydroxychloroquine results in increased vesicle organization] which results in increased cytoplasmic vesicle], in HeLa Cells (PMID 12813466)
- the compound inhibits the reaction [[[Hydroxychloroquine results in increased vesicle organization] which results in increased cytoplasmic vesicle] which results in increased uptake of monodansylcadaverine], in HeLa Cells (PMID 12813466)
- the compound inhibits the reaction [Dexamethasone results in decreased DNA biosynthetic process], in Hepatocytes, Cell Line (PMID 33359579)
- the compound results in decreased intracellular pH reduction, in Prostate, Epithelial Cells, Organelles (PMID 32525701)
- the compound results in increased lysosomal lumen pH elevation, in Hep G2 Cells, Lysosomes (PMID 35182693)
- the compound results in increased lysosomal lumen pH elevation, in Lung, Cell Line, Tumor, Lysosomes (PMID 36070022)
- the compound results in decreased lysosomal protein catabolic process, in Hep G2 Cells, Lysosomes (PMID 35182693)
- the compound affects lysosome organization, in Urinary Bladder, Cell Line, Tumor (PMID 26853465)
- the compound inhibits the reaction [[[Hydroxychloroquine affects maintenance of protein localization in organelle] which affects protein import into nucleus] which results in increased import of CTSB protein], in HeLa Cells (PMID 12813466)
- the compound inhibits the reaction [Hydroxychloroquine results in increased mitochondrial depolarization], in HeLa Cells, Mitochondrial Membranes (PMID 12813466)
- the compound inhibits the reaction [[gossypol acetic acid results in increased mitophagy] which results in decreased uptake of mitotracker green FM], in Brain, Cell Line, Tumor (PMID 29938581)
- the compound inhibits the reaction [Dexamethasone affects mitotic cell cycle process], in Hepatocytes, Cell Line (PMID 33359579)
- the compound inhibits the reaction [4-(4-fluorophenyl)-2-(4-hydroxyphenyl)-5-(4-pyridyl)imidazole results in increased negative regulation of apoptotic DNA fragmentation], in Human Umbilical Vein Endothelial Cells, Cells, Cultured (PMID 29796178)
- the compound results in increased negative regulation of autophagosome maturation, in Human Umbilical Vein Endothelial Cells, Cells, Cultured (PMID 29796178)
- the compound inhibits the reaction [Cannabidiol results in increased negative regulation of cell population proliferation], in Plasma Cells, Cell Line, Tumor (PMID 27769052)
- the compound inhibits the reaction [[Dronabinol co-treated with Cannabidiol] results in increased negative regulation of cell population proliferation], in Plasma Cells, Cell Line, Tumor (PMID 27769052)
- the compound promotes the reaction [[Cysteine Proteinase Inhibitors results in decreased activity of USP8 protein] which results in increased negative regulation of cell population proliferation], in Esophagus, Cell Line, Tumor (PMID 35022897)
- the compound results in increased negative regulation of cortisol biosynthetic process, in Adrenal Cortex, Cell Line, Tumor (PMID 29524503)
- [the compound results in decreased response to virus] which results in increased negative regulation of interferon-alpha production, in Blood, Leukocytes, Mononuclear (PMID 26682054)
- [the compound results in decreased response to virus] which results in increased negative regulation of interferon-beta production, in Blood, Leukocytes, Mononuclear (PMID 26682054)
- 2-aminoethoxydiphenyl borate inhibits the reaction [the compound results in increased negative regulation of mitochondrion organization], in Neural Stem Cells, Cell Line, Tumor, Mitochondria (PMID 30229906)
- the compound results in increased negative regulation of mitochondrion organization, in Neural Stem Cells, Cell Line, Tumor, Mitochondria (PMID 30229906)
- N,N,N',N'-tetrakis(2-pyridylmethyl)ethylenediamine inhibits the reaction [the compound results in increased negative regulation of mitochondrion organization], in Neural Stem Cells, Cell Line, Tumor, Mitochondria (PMID 30229906)
- N-(oxo-5,6-dihydrophenanthridin-2-yl)-N,N-dimethylacetamide hydrochloride inhibits the reaction [the compound results in increased negative regulation of mitochondrion organization], in Neural Stem Cells, Cell Line, Tumor, Mitochondria (PMID 30229906)
- the compound results in increased negative regulation of organelle assembly, in Caco-2 Cells, Lysosomes (PMID 34580807)
- the compound inhibits the reaction [[Dexamethasone co-treated with ascorbate-2-phosphate co-treated with beta-glycerophosphoric acid] results in increased osteoblast differentiation], in Dental Pulp, Mesenchymal Stem Cells, Cells, Cultured (PMID 23111315)
- the compound results in decreased peptidyl-lysine acetylation, in Urinary Bladder, Cell Line, Tumor, Cytosol (PMID 36214828)
- [Sirolimus co-treated with the compound] results in increased peptidyl-lysine acetylation, in Urinary Bladder, Cell Line, Tumor, Cell Nucleus (PMID 36214828)
- Sirolimus promotes the reaction [the compound results in decreased peptidyl-lysine acetylation], in Urinary Bladder, Cell Line, Tumor, Cytosol (PMID 36214828)
- the compound inhibits the reaction [Hydroxychloroquine results in increased phosphatidylserine exposure on apoptotic cell surface], in HeLa Cells (PMID 12813466)
- the compound inhibits the reaction [Hydroxychloroquine results in increased phosphatidylserine exposure on apoptotic cell surface], in HeLa Cells, Cell Membrane (PMID 12813466)
- the compound results in increased positive regulation of apoptotic DNA fragmentation, in Human Umbilical Vein Endothelial Cells, Cells, Cultured (PMID 29796178)
- [the compound co-treated with cobaltous chloride co-treated with TP53 gene mutant form] results in increased positive regulation of apoptotic process, in Neurons, Cell Line, Tumor (PMID 23380477)
- the compound promotes the reaction [fosbretabulin affects positive regulation of apoptotic process], in Liver, Cell Line, Tumor (PMID 24321340)
- the compound promotes the reaction [fosbretabulin affects positive regulation of apoptotic process], in Stomach, Cell Line, Tumor (PMID 24321340)
- the compound promotes the reaction [platycodin D results in increased positive regulation of apoptotic process], in Hep G2 Cells (PMID 25592318)
- the compound promotes the reaction [pterostilbene results in increased positive regulation of apoptotic process], in Lung, Cell Line, Tumor (PMID 24154491)
- the compound results in increased positive regulation of autophagosome assembly, in Lung, Cell Line, Tumor (PMID 37689368)
- the compound inhibits the reaction [sodium arsenite results in increased positive regulation of autophagosome maturation], in Human Umbilical Vein Endothelial Cells, Cell Line (PMID 38678786)
- the compound results in decreased positive regulation of autophagosome maturation, in Pancreas, Cell Line, Tumor (PMID 24532803)
- the compound results in decreased positive regulation of autophagosome maturation, in Tongue, Epithelial Cells, Cell Line, Tumor (PMID 28063998)
- the compound results in decreased positive regulation of autophagosome maturation, in Adrenal Cortex, Cell Line, Tumor (PMID 29524503)
- [the compound results in decreased positive regulation of autophagosome maturation] which results in increased protein lipidation involved in autophagosome assembly, in Tongue, Epithelial Cells, Cell Line, Tumor (PMID 28063998)
- the compound inhibits the reaction [[cobaltous chloride co-treated with TP53 gene mutant form] results in increased positive regulation of autophagy], in Neurons, Cell Line, Tumor (PMID 23380477)
- the compound inhibits the reaction [pterostilbene results in increased positive regulation of autophagy], in Lung, Cell Line, Tumor (PMID 24154491)
- the compound inhibits the reaction [tetrandrine results in increased positive regulation of autophagy], in Mouth Mucosa, Cell Line, Tumor (PMID 25266202)
- the compound inhibits the reaction [Arsenic results in increased positive regulation of cell death], in Hep G2 Cells (PMID 29248574)
- the compound promotes the reaction [Cisplatin results in increased positive regulation of cell death], in Neural Stem Cells, Cell Line, Tumor (PMID 30871063)
- the compound inhibits the reaction [Capsaicin results in decreased positive regulation of cell migration], in Kidney, Cell Line, Tumor (PMID 36044967)
- the compound inhibits the reaction [4-(4-fluorophenyl)-2-(4-hydroxyphenyl)-5-(4-pyridyl)imidazole results in increased positive regulation of cellular metabolic process], in Human Umbilical Vein Endothelial Cells, Cells, Cultured (PMID 29796178)
- the compound inhibits the reaction [LAT2 protein results in increased positive regulation of cellular pH reduction], in Myeloid Progenitor Cells, Cell Line, Tumor, Cytoplasmic Vesicles (PMID 32587277)
- the compound inhibits the reaction [CpG ODN 2216 results in increased positive regulation of interferon-alpha production], in Blood, Leukocytes, Mononuclear (PMID 26682054)
- the compound inhibits the reaction [gardiquimod results in increased positive regulation of interferon-alpha production], in Blood, Leukocytes, Mononuclear (PMID 26682054)
- the compound inhibits the reaction [Poly I-C results in increased positive regulation of interferon-alpha production], in Blood, Leukocytes, Mononuclear (PMID 26682054)
- the compound promotes the reaction [[Cysteine Proteinase Inhibitors results in decreased activity of USP8 protein] which results in increased positive regulation of intrinsic apoptotic signaling pathway], in Esophagus, Cell Line, Tumor (PMID 35022897)
- the compound inhibits the reaction [[Chloroquine co-treated with dactolisib] results in increased positive regulation of lysosomal membrane permeability], in Brain, Cell Line, Tumor, Lysosomes (PMID 23151917)
- the compound inhibits the reaction [Chloroquine results in increased positive regulation of lysosomal membrane permeability], in Brain, Cell Line, Tumor, Lysosomes (PMID 23151917)
- the compound inhibits the reaction [Hydroxychloroquine results in increased positive regulation of membrane permeability], in HeLa Cells, Cell Membrane (PMID 12813466)
- the compound promotes the reaction [Zinc Oxide results in increased positive regulation of neuron death], in Brain, Organoids (PMID 34766255)
- the compound inhibits the reaction [Cadmium Chloride results in increased positive regulation of organelle assembly], in Caco-2 Cells, Lysosomes (PMID 34580807)
- 2-aminoethoxydiphenyl borate inhibits the reaction [the compound results in increased positive regulation of reactive oxygen species biosynthetic process], in Neural Stem Cells, Cell Line, Tumor, Mitochondria (PMID 30229906)
- the compound results in increased positive regulation of reactive oxygen species biosynthetic process, in Neural Stem Cells, Cell Line, Tumor, Mitochondria (PMID 30229906)
- N,N,N',N'-tetrakis(2-pyridylmethyl)ethylenediamine inhibits the reaction [the compound results in increased positive regulation of reactive oxygen species biosynthetic process], in Neural Stem Cells, Cell Line, Tumor, Mitochondria (PMID 30229906)
- N-(oxo-5,6-dihydrophenanthridin-2-yl)-N,N-dimethylacetamide hydrochloride inhibits the reaction [the compound results in increased positive regulation of reactive oxygen species biosynthetic process], in Neural Stem Cells, Cell Line, Tumor, Mitochondria (PMID 30229906)
- the compound inhibits the reaction [Resveratrol inhibits the reaction [Palmitic Acid results in increased positive regulation of sequestering of triglyceride]], in Hep G2 Cells (PMID 25943029)
- the compound promotes the reaction [Palmitic Acid results in increased positive regulation of sequestering of triglyceride], in Hep G2 Cells (PMID 25943029)
- 2-aminoethoxydiphenyl borate inhibits the reaction [the compound results in increased positive regulation of sequestering of zinc ion], in Neural Stem Cells, Cell Line, Tumor, Mitochondria (PMID 30229906)
- the compound results in increased positive regulation of sequestering of zinc ion, in Neural Stem Cells, Cell Line, Tumor, Mitochondria (PMID 30229906)
- N,N,N',N'-tetrakis(2-pyridylmethyl)ethylenediamine inhibits the reaction [the compound results in increased positive regulation of sequestering of zinc ion], in Neural Stem Cells, Cell Line, Tumor, Mitochondria (PMID 30229906)
- N-(oxo-5,6-dihydrophenanthridin-2-yl)-N,N-dimethylacetamide hydrochloride inhibits the reaction [the compound results in increased positive regulation of sequestering of zinc ion], in Neural Stem Cells, Cell Line, Tumor, Mitochondria (PMID 30229906)
- [the compound co-treated with cobaltous chloride co-treated with TP53 gene mutant form] results in increased positive regulation of superoxide anion generation, in Neurons, Cell Line, Tumor (PMID 23380477)
- [the compound co-treated with Chloroquine] results in increased protein lipidation, in Liver, Cell Line, Tumor (PMID 21858812)
- the compound inhibits the reaction [[Chloroquine results in increased protein lipidation] which results in increased lipidation of MAP1LC3B protein], in HeLa Cells (PMID 23880069)
- the compound inhibits the reaction [[sodium arsenite results in increased abundance of Arsenic] which results in increased protein lipidation], in Bronchi, Epithelial Cells, Cell Line (PMID 32645460)
- the compound promotes the reaction [[[alpha-Chlorohydrin co-treated with Diosgenin] results in increased protein lipidation] which results in increased lipidation of MAP1LC3B protein], in HEK293 Cells (PMID 35149085)
- the compound promotes the reaction [dactolisib results in increased protein lipidation], in Brain, Cell Line, Tumor (PMID 23151917)
- the compound promotes the reaction [Dexamethasone results in increased protein lipidation], in Hepatocytes, Cell Line (PMID 33359579)
- the compound results in increased protein lipidation, in Brain, Cell Line, Tumor (PMID 23151917)
- the compound results in increased protein lipidation, in Liver, Cell Line, Tumor (PMID 21858812)
- the compound results in increased protein lipidation, in HEK293 Cells (PMID 35149085)
- [the compound results in increased protein lipidation] which results in increased lipidation of MAP1LC3B protein, in HEK293 Cells (PMID 35149085)
- the compound inhibits the reaction [U 0126 results in increased protein lipidation involved in autophagosome assembly], in Caco-2 Cells (PMID 34580807)
- the compound promotes the reaction [[Cysteine Proteinase Inhibitors results in decreased activity of USP8 protein] which results in increased protein lipidation involved in autophagosome assembly], in Esophagus, Cell Line, Tumor (PMID 35022897)
- the compound results in increased protein lipidation involved in autophagosome assembly, in Keratinocytes, Cell Line (PMID 28125038)
- the compound results in increased protein lipidation involved in autophagosome assembly, in Caco-2 Cells, Autophagosomes (PMID 34580807)
- the compound results in increased protein lipidation involved in autophagosome assembly, in Caco-2 Cells (PMID 34580807)
- the compound results in increased protein lipidation involved in autophagosome assembly, in Esophagus, Cell Line, Tumor (PMID 35022897)
- [Cysteine Proteinase Inhibitors results in decreased activity of USP8 protein] promotes the reaction [the compound results in increased protein lipidation involved in autophagosome assembly], in Esophagus, Cell Line, Tumor (PMID 35022897)
- sodium arsenite promotes the reaction [the compound results in increased protein lipidation involved in autophagosome assembly], in Keratinocytes, Cell Line (PMID 28125038)
- the compound inhibits the reaction [Soot analog results in increased reactive oxygen species biosynthetic process], in A549 Cells (PMID 30240709)
- the compound affects the reaction [PRKD2 protein affects the reaction [[erastin affects reactive oxygen species metabolic process] which results in increased abundance of Reactive Oxygen Species]], in Lung, Cell Line, Tumor (PMID 37951334)
- the compound affects the reaction [PRKD2 protein affects the reaction [[erastin affects reactive oxygen species metabolic process] which results in increased abundance of Reactive Oxygen Species]], in A549 Cells (PMID 37951334)
- the compound affects regulation of mitochondrial membrane potential, in Brain, Cell Line, Tumor (PMID 23151917)
- the compound results in decreased response to virus, in Blood, Leukocytes, Mononuclear (PMID 26682054)
- [the compound results in decreased response to virus] which results in decreased expression of CXCL10 protein, in Blood, Leukocytes, Mononuclear (PMID 26682054)
- the compound affects triglyceride metabolic process, in Hep G2 Cells (PMID 34516972)
- [the compound affects triglyceride metabolic process] which results in increased abundance of and results in increased secretion of Triglycerides, in Hep G2 Cells (PMID 34516972)
- the compound inhibits the reaction [Chloroquine results in increased vesicle organization], in Brain, Cell Line, Tumor (PMID 23151917)
- the compound results in decreased viral gene expression, in A549 Cells (PMID 25321315)
- [the compound co-treated with Sirolimus] results in decreased wound healing, spreading of cells, in Urinary Bladder, Cell Line, Tumor (PMID 36214828)
- the compound results in decreased wound healing, spreading of cells, in Urinary Bladder, Cell Line, Tumor (PMID 36214828)
- the compound promotes the reaction [Zinc Oxide results in decreased zinc ion homeostasis], in Brain, Organoids (PMID 34766255)
- the compound promotes the reaction [[Zinc Oxide results in decreased zinc ion homeostasis] which results in increased abundance of Zinc], in Brain, Organoids (PMID 34766255)

Compound: bafilomycin A1 (MeSH C040929)
